Des (MGI:MGI:94885)
GO-CAM causal activity model. Organism: Mus musculus.

Annotated activities:
- Des acts causally upstream of or within muscle organ development [PMID 7720554]
- Des has protein binding [PMID 11694502]
- Des has structural constituent of cytoskeleton [PMID 2370005]
Other statements:
- Des (located in Z disc) [PMID 32878913]
- Des (located in cell-cell junction) [PMID 24532688]
- Des (located in contractile muscle fiber) [PMID 14627610]
- Des (located in cytoplasm) [PMID 21177767]
- Des (located in cytoskeleton (part of skeletal muscle tissue)) [PMID 11694502]
- Des (located in fascia adherens) [PMID 11732910]
- Des (located in neuromuscular junction) [PMID 11694502]
- Des (located in sarcolemma) [PMID 11694502]